Data on one enzyme class from the literature (BRENDA)
Reaction: 2 4-sulfanylbutanoate + NAD+ = 4,4'-disulfanediyldibutanoate + NADH + H+

Khairy, H.; Wubbeler, J.; Steinbuchel, A. Biodegradation of the organic disulfide 4,4-dithiodibutyric acid by Rhodococcus spp (2015), Appl. Environ. Microbiol., 81, 8294-8306 .
Organisms: Rhodococcus erythropolis, Rhodococcus erythropolis MI2
Natural substrates and products: 4,4'-disulfanediyldibutanoate + NADH + H+ -> 4-mercaptobutyric acid + NAD+ [Rhodococcus erythropolis, Rhodococcus erythropolis MI2]; no activity with NADPH [Rhodococcus erythropolis, Rhodococcus erythropolis MI2]
Cofactors: NADH [Rhodococcus erythropolis]
Subunits: x * 44000, SDS-PAGE [Rhodococcus erythropolis]
Cloning: expressed in Escherichia coli BL21(DE3)pLysS cells [Rhodococcus erythropolis]
Purification: Ni-NTA column chromatography, and Superdex 200 gel filtration [Rhodococcus erythropolis]

Khairy, H.; Wubbeler, J.; Steinbuchel, A. The NADH flavin oxidoreductase Nox from Rhodococcus erythropolis MI2 is the key enzyme of 4,4'-dithiodibutyric acid degradation (2016), Lett. Appl. Microbiol., 63, 434-441 .
Organisms: Rhodococcus erythropolis, Rhodococcus erythropolis MI2
Natural substrates and products: 4,4'-disulfanediyldibutanoate + NADH + H+ -> 4-mercaptobutyric acid + NAD+ (the enzyme shows high substrate specificity) [Rhodococcus erythropolis, Rhodococcus erythropolis MI2]
Substrates and products: no activity with NADPH [Rhodococcus erythropolis, Rhodococcus erythropolis MI2]; the enzyme has very low activity with 3,3'-dithiodipropionic acid (8.0%), 3,3'-thiodipropionic acid (7.6%), and 5,5'-dithiobis(2-nitrobenzoic acid) (8.0%) [Rhodococcus erythropolis, Rhodococcus erythropolis MI2]
Cofactors: FMN [Rhodococcus erythropolis]; NADH (the enzyme is highly specific for NADH) [Rhodococcus erythropolis]
Metals and ions: no metal cofactors are required [Rhodococcus erythropolis]
Inhibitors (-): Co2+ [Rhodococcus erythropolis]; Ni2+ [Rhodococcus erythropolis]; Zn2+ [Rhodococcus erythropolis]
KM: 0.6 mM for 4,4'-disulfanediyldibutanoate (at pH 8.0 and 37°C) [Rhodococcus erythropolis]
kcat: 2.5 s-1 for 4,4'-disulfanediyldibutanoate (at pH 8.0 and 37°C) [Rhodococcus erythropolis]
Specific activity: 3.36 µmol/min/mg (at pH 8.0 and 37°C) [Rhodococcus erythropolis]
Subunits: x * 45000, SDS-PAGE [Rhodococcus erythropolis]; x * 43573, calculated from amino acid sequence [Rhodococcus erythropolis]
pH optimum: 8 [Rhodococcus erythropolis]
pI: 8.8 (calculated from amino acid sequence) [Rhodococcus erythropolis]
Thermal stability: 65-85 °C (after heating the enzyme for 15 min at 85°C, it retains about 48% of its original activity, however, a stable activity could be recorded at 65°C) [Rhodococcus erythropolis]
Cloning: expressed in Escherichia coli BL21(DE3) pLysS cells [Rhodococcus erythropolis]
Purification: Ni-NTA column chromatography [Rhodococcus erythropolis]

Enzyme: EC 1.8.1.20: 4,4'-dithiodibutanoate disulfide reductase.
Class: Oxidoreductases > Acting on a sulfur group of donors > With NAD+ or NADP+ as acceptor
Synonyms: NADH:flavin oxidoreductase, NOX
MetaCyc pathways: 4,4'-disulfanediyldibutanoate degradation
Khairy 2015, Protein: A0A0N9HPS7 [Rhodococcus erythropolis, Rhodococcus erythropolis MI2]
Khairy 2015, Names used: NOX [Rhodococcus erythropolis]
Khairy 2016, Names used: NADH:flavin oxidoreductase [Rhodococcus erythropolis]; NOX [Rhodococcus erythropolis]